SLC7A5: pathway-derived functional interactions
Reactome functional interaction network. Organism: Homo sapiens.

- SLC7A5 is acted on by [expression control] ESR1, RAD21.
- SLC7A5 is functionally linked, without direction, to [same complex, shared input] BSG.
- SLC7A5 is functionally linked, without direction, to [same complex] SLC3A2.